MNXR183203: reaction in the MetaNetX namespace

Reaction: UDP-N-acetyl-alpha-D-galactosamine (MNXM1100890) + Sda antigen - related compound (MNXM13326) = UDP (MNXM1102128) + Sda antigen (MNXM1107334)
Not balanced or not checked.
Compounds:
- UDP-N-acetyl-alpha-D-galactosamine (MNXM1100890; chebi:67138), C17H25N3O17P2, charge -2, SMILES CC(=O)N[C@H]1[C@@H](OP(=O)([O-])OP(=O)([O-])OC[C@H]2O[C@@H](N3C=CC(=O)NC3=O)[C@H](O)[C@@H]2O)O[C@H](CO)[C@H](O)[C@@H]1O
- Sda antigen - related compound (MNXM13326; keggG:G00850)
- UDP (MNXM1102128; chebi:58223), C9H11N2O12P2, charge -3, SMILES O=C1C=CN([C@@H]2O[C@H](COP(=O)([O-])OP(=O)([O-])[O-])[C@@H](O)[C@H]2O)C(=O)N1
- Sda antigen (MNXM1107334; seedM:cpd21637)

The same reaction in each source database:
- ModelSEED rxn39830: UDP-N-acetyl-D-galactosamine + Sda antigen - related compound = UDP + Sda antigen
